ATP-dependent DNA helicase Q1 (gene RECQL, UniProt P46063, HMDBP08805, locus 12p12); also called DNA helicase, RecQ-like type 1, DNA-dependent ATPase Q1, RecQ protein-like 1, RecQ1

Organism: Homo sapiens
EC: 5.6.2.4
Location: Nucleus
General function: Involved in nucleic acid binding
Specific function: DNA helicase that may play a role in the repair of DNA that is damaged by ultraviolet light or other mutagens. Exhibits a magnesium-dependent ATP-dependent DNA-helicase activity that unwinds single- and double-stranded DNA in a 3'-5' direction.
Domains: Helicase_C; (PF00271), DEAD; (PF00270), RQC (PF09382)

Associated metabolites:
Magnesium; Adenosine triphosphate; Water; ADP; Phosphate

Gene Ontology:
Biological process: DNA strand renaturation; DNA recombination; DNA replication; DNA repair
Cellular component: microtubule cytoskeleton; nucleus
Function: hydrolase activity, acting on acid anhydrides, in phosphorus-containing anhydrides; pyrophosphatase activity; nucleoside-triphosphatase activity; atpase activity; atpase activity, coupled; helicase activity; atp-dependent helicase activity; dna helicase activity; atp-dependent dna helicase activity; atp-dependent 3'-5' dna helicase activity; purine nucleoside binding; binding; catalytic activity; hydrolase activity; nucleoside binding; hydrolase activity, acting on acid anhydrides; adenyl nucleotide binding; adenyl ribonucleotide binding; atp binding; nucleic acid binding
Molecular function: ATP-dependent DNA helicase activity; ATP-dependent 3'-5' DNA helicase activity; DNA binding; ATP binding
Process: dna repair; macromolecule metabolic process; metabolic process; cellular macromolecule metabolic process; dna metabolic process; dna replication; dna recombination

References:
PMID 14702039, PMID 15489334, PMID 19608861, PMID 19413330, PMID 16541075, PMID 7961977, PMID 7527136, PMID 8056767, PMID 15886194